Pathway: riboflavin biosynthesis
Organism: Leptothrix cholodnii (strain ATCC 51168 / LMG 8142 / SP-6) (Leptothrix discophora (strain SP-6))

Class: Cofactor biosynthesis

Sub-pathway: riboflavin from 2-hydroxy-3-oxobutyl phosphate and 5-amino-6-(D-ribitylamino)uracil
Step 1 of 2: 6,7-dimethyl-8-ribityllumazine synthase, gene ribH (Lcho_2936), UniProt B1XYF6, EC 2.5.1.78
  (2S)-2-hydroxy-3-oxobutyl phosphate + 5-amino-6-(D-ribitylamino)uracil = 6,7-dimethyl-8-(1-D-ribityl)lumazine + phosphate + 2 H2O + H(+) [RHEA:26152]
  Evidence for the pathway: by sequence model
